MNXR117757: acyl-lipid (7-3)-desaturase

Reaction: a (4Z,7Z,10Z,13Z,16Z,19Z)-docosahexaenoyl-containing glycerolipid (MNXM146694) + 2 an oxidized b-type cytochrome (MNXM726594) + 2 H2O (WATER) = a (7Z,10Z,13Z,16Z,19Z)-docosapentaenoyl-containing glycerolipid (MNXM146705) + 2 a reduced b-type cytochrome (MNXM726611) + O2 (MNXM735438)
Not balanced or not checked.
Compounds:
- a (4Z,7Z,10Z,13Z,16Z,19Z)-docosahexaenoyl-containing glycerolipid (MNXM146694; chebi:88267), C22H31O*, charge 0, SMILES [*]C(=O)CC/C=C\C/C=C\C/C=C\C/C=C\C/C=C\C/C=C\CC
- an oxidized b-type cytochrome (MNXM726594; metacycM:Cytochromes-B-Oxidized), C34H30FeN4O4*, charge -1, SMILES [*][Fe-]123N4C5=CC6=[N+]1C(=CC1=C(C=C)C(C)=C(C=C7C(C)=C(CCC(=O)[O-])C(=[N+]72)C=C4C(CCC(=O)[O-])=C5C)N13)C(C)=C6C=C
- H2O (WATER; mnx:WATER), H2O, charge 0, SMILES [H]O[H]
- a (7Z,10Z,13Z,16Z,19Z)-docosapentaenoyl-containing glycerolipid (MNXM146705; chebi:88266), C22H33O*, charge 0, SMILES [*]C(=O)CCCCC/C=C\C/C=C\C/C=C\C/C=C\C/C=C\CC
- a reduced b-type cytochrome (MNXM726611; metacycM:Cytochromes-B-Reduced), C34H30FeN4O4*, charge -2, SMILES [*][Fe-2]123N4C5=CC6=[N+]1C(=CC1=C(C=C)C(C)=C(C=C7C(C)=C(CCC(=O)[O-])C(=[N+]72)C=C4C(CCC(=O)[O-])=C5C)N13)C(C)=C6C=C
- O2 (MNXM735438; chebi:15379), O2, charge 0, SMILES O=O
EC numbers: 1.14.19.31 (acyl-lipid (7-3)-desaturase)

The same reaction in each source database:
- MetaCyc RXN-12797: a [glycerolipid](7Z,10Z,13Z,16Z,19Z)-docosapentaenoate + dioxygen + 2 a ferrocytochrome b5 + 2 H+ => a [glycerolipid]-(4Z,7Z,10Z,13Z,16Z,19Z)-docosahexaenoate + 2 a ferricytochrome b5 + 2 H2O
